MNXR192164: lactosylceramide 1,3-N-acetyl-beta-D-glucosaminyltransferase

Reaction: UDP (MNXM1102128) + a beta-D-GlcNAc-(1->3)-beta-D-Gal-(1->4)-beta-D-Glc-(1<->1)-Cer(d18:1(4E)) (MNXM1104053) = UDP-N-acetyl-alpha-D-glucosamine (MNXM1104529) + a lactosylceramide (MNXM1108013)
Not balanced or not checked.
Compounds:
- UDP (MNXM1102128; chebi:58223), C9H11N2O12P2, charge -3, SMILES O=C1C=CN([C@@H]2O[C@H](COP(=O)([O-])OP(=O)([O-])[O-])[C@@H](O)[C@H]2O)C(=O)N1
- a beta-D-GlcNAc-(1->3)-beta-D-Gal-(1->4)-beta-D-Glc-(1<->1)-Cer(d18:1(4E)) (MNXM1104053; chebi:17103), C39H69N2O18*, charge 0, SMILES [*]C(=O)N[C@@H](CO[C@@H]1O[C@H](CO)[C@@H](O[C@@H]2O[C@H](CO)[C@H](O)[C@H](O[C@@H]3O[C@H](CO)[C@@H](O)[C@H](O)[C@H]3NC(C)=O)[C@H]2O)[C@H](O)[C@H]1O)[C@H](O)/C=C/CCCCCCCCCCCCC
- UDP-N-acetyl-alpha-D-glucosamine (MNXM1104529; chebi:57705), C17H25N3O17P2, charge -2, SMILES CC(=O)N[C@H]1[C@@H](OP(=O)([O-])OP(=O)([O-])OC[C@H]2O[C@@H](N3C=CC(=O)NC3=O)[C@H](O)[C@@H]2O)O[C@H](CO)[C@@H](O)[C@@H]1O
- a lactosylceramide (MNXM1108013; metacycM:Lactosyl-Ceramides), C31H56NO13*, charge 0, SMILES [*]C(=O)N[C@@H](CO[C@@H]1O[C@H](CO)[C@@H](O[C@@H]2O[C@H](CO)[C@H](O)[C@H](O)[C@H]2O)[C@H](O)[C@H]1O)[C@H](O)/C=C/CCCCCCCCCCCCC
EC numbers: 2.4.1.206 (lactosylceramide 1,3-N-acetyl-beta-D-glucosaminyltransferase)

The same reaction in each source database:
- MetaCyc 2.4.1.206-RXN: UDP-N-acetyl-alpha-D-glucosamine + a lactosylceramide => a lactotriaosylceramide + UDP + H+
